Compound: 17beta-Hydroxy-2alpha,17-dimethyl-4,9(11)-androstadien-3-one
KEGG compound C15342
Also called: 9(11)-Dehydro-2alpha,17-dimethyltestosterone

## Properties
* Formula: C21H30O2
* Exact mass: 314.2246
* Mol weight: 314.46

## Cross-references
* PubChem: 17396339
* ChEBI: 79844
* J-GLOBAL: J2.793.899J
